Overview of molecular pathways of oxidative stress and potential points of intervention in T cells in SLE
Oxidative stress in the pathology and treatment of systemic lupus erythematosus. Andras Perl. Nat Rev Rheumatol. ;9(11):674-686. PMC4046645, F2

Overview of molecular pathways of oxidative stress and potential points of intervention in T cells in SLE. Upstream of oxidative stress, exposure to NO and/or depletion of glutathione generates ROI, which cause MHP, mitochondrial biogenesis and oxidative stress. In addition to biogenesis, an increase in the number of T-cell mitochondria in SLE has also been attributed to reduced mitophagy. NADPH is generated by the pentose phosphate pathway and is required both to generate NO and to regenerate glutathione. The glutathione precursor NAC is thought to work upstream of oxidative stress by replenishing glutathione and preventing MHP. mTOR is a sensor of MHP but precisely how it is activated by oxidative stress, and thus how NAC prevents its activation, is currently unclear. Downstream of oxidative stress, mTOR activates Rab4A and associated endocytic recycling of CD3ζ. These changes alter intracellular signal transduction and T-cell lineage specification, causing contraction of TH1-cell, TREG-cell and CD8+ T-cell subsets, and expansion of TH2-cell, TH17-cell and CD4−CD8− T-cell subsets., Rapamycin prevents the activation of mTOR without affecting oxidative stress. Abbreviations: FcεRIγ, high affinity immunoglobulin ε receptor subunit β, γ chain; MHP, mitochondrial hyperpolarization; mTOR, serine/threonine-protein kinase mTOR; ROI, reactive oxygen intermediates; SLE, systemic lupus erythematosus; TREG cell, regulatory T cell.

Possible Homo sapiens genes, matched automatically to the figure's text: MTOR, FOXP3, IL2
